Organism: Escherichia coli K-12 MG1655
EC: 2.5.1.72
Location: Cytoplasm
General function: Involved in quinolinate synthetase A activity
Specific function: Catalyzes the condensation of iminoaspartate with dihydroxyacetone phosphate to form quinolinate

## Pathways
Nicotinate and nicotinamide metabolism (ec00760)

## Metabolites
Dihydroxyacetone phosphate; Iminoaspartic acid; Inorganic phosphate; Phosphate; Quinolinic acid; Water

## Gene Ontology
Function: catalytic activity; quinolinate synthetase A activity
Process: cellular metabolic process; coenzyme biosynthetic process; coenzyme metabolic process; cofactor metabolic process; metabolic process; NAD biosynthetic process; nicotinamide nucleotide biosynthetic process; pyridine nucleotide biosynthetic process

## References
PMID 9278503, PMID 10648170, PMID 15898769, PMID 2841129, PMID 16738553, PMID 15967443, PMID 8905232, PMID 18651751

Protein: Quinolinate synthase A (nadA, b0750, UniProt P11458)